Peptidoglycan biosynthesis in Pseudomonas putida (strain ATCC 700007 / DSM 6899 / JCM 31910 / BCRC 17059 / LMG 24140 / F1)

Class: Cell wall biogenesis

Member: Phospho-N-acetylmuramoyl-pentapeptide-transferase, gene mraY (Pput_4390), UniProt A5W8Q3, EC 2.7.8.13
  UDP-N-acetyl-alpha-D-muramoyl-L-alanyl-gamma-D-glutamyl-meso-2,6-diaminopimeloyl-D-alanyl-D-alanine + di-trans,octa-cis-undecaprenyl phosphate = di-trans,octa-cis-undecaprenyl diphospho-N-acetyl-alpha-D-muramoyl-L-alanyl-D-glutamyl-meso-2,6-diaminopimeloyl-D-alanyl-D-alanine + UMP [RHEA:28386]
  Cofactors: Mg(2+)
  Location: Cell inner membrane; Multi-pass membrane protein
  Evidence for the pathway: by sequence model
Member: Biosynthetic peptidoglycan transglycosylase, gene mtgA (Pput_4980), UniProt A5WAE0, EC 2.4.99.28
  [GlcNAc-(1->4)-Mur2Ac(oyl-L-Ala-gamma-D-Glu-L-Lys-D-Ala-D-Ala)](n)-di-trans,octa-cis-undecaprenyl diphosphate + beta-D-GlcNAc-(1->4)-Mur2Ac(oyl-L-Ala-gamma-D-Glu-L-Lys-D-Ala-D-Ala)-di-trans,octa-cis-undecaprenyl diphosphate = [GlcNAc-(1->4)-Mur2Ac(oyl-L-Ala-gamma-D-Glu-L-Lys-D-Ala-D-Ala)](n+1)-di-trans,octa-cis-undecaprenyl diphosphate + di-trans,octa-cis-undecaprenyl diphosphate + H(+) [RHEA:23708]
  Location: Cell inner membrane; Single-pass membrane protein
  Evidence for the pathway: by sequence model
Member: UDP-N-acetylglucosamine 1-carboxyvinyltransferase, gene murA (Pput_1003), UniProt A5VZ54, EC 2.5.1.7
  phosphoenolpyruvate + UDP-N-acetyl-alpha-D-glucosamine = UDP-N-acetyl-3-O-(1-carboxyvinyl)-alpha-D-glucosamine + phosphate [RHEA:18681]
  Location: Cytoplasm
  Function: Cell wall formation. Adds enolpyruvyl to UDP-N-acetylglucosamine.
  Evidence for the pathway: by sequence model
Member: UDP-N-acetylmuramate--L-alanine ligase, gene murC (Pput_4386), UniProt A5W8P9, EC 6.3.2.8
  UDP-N-acetyl-alpha-D-muramate + L-alanine + ATP = UDP-N-acetyl-alpha-D-muramoyl-L-alanine + ADP + phosphate + H(+) [RHEA:23372]
  Location: Cytoplasm
  Function: Cell wall formation.
  Evidence for the pathway: by sequence model
Member: UDP-N-acetylglucosamine--N-acetylmuramyl-(pentapeptide) pyrophosphoryl-undecaprenol N-acetylglucosamine transferase, gene murG (Pput_4387), UniProt A5W8Q0, EC 2.4.1.227
  di-trans,octa-cis-undecaprenyl diphospho-N-acetyl-alpha-D-muramoyl-L-alanyl-D-glutamyl-meso-2,6-diaminopimeloyl-D-alanyl-D-alanine + UDP-N-acetyl-alpha-D-glucosamine = di-trans,octa-cis-undecaprenyl diphospho-[N-acetyl-alpha-D-glucosaminyl-(1->4)]-N-acetyl-alpha-D-muramoyl-L-alanyl-D-glutamyl-meso-2,6-diaminopimeloyl-D-alanyl-D-alanine + UDP + H(+) [RHEA:31227]
  Location: Cell inner membrane; Peripheral membrane protein; Cytoplasmic side
  Function: Cell wall formation. Catalyzes the transfer of a GlcNAc subunit on undecaprenyl-pyrophosphoryl-MurNAc-pentapeptide (lipid intermediate I) to form undecaprenyl-pyrophosphoryl-MurNAc-(pentapeptide)GlcNAc (lipid intermediate II).
  Evidence for the pathway: by sequence model
Member: Glutamate racemase, gene murI (Pput_0764), UniProt A5VYG8, EC 5.1.1.3
  L-glutamate = D-glutamate [RHEA:12813]
  Evidence for the pathway: by sequence model
